PDGFRA-PLC-gamma-1-PI3K-SHP-2 complex, PDGF stimulated

Organism: Homo sapiens

Subunits:
Alpha-type platelet-derived growth factor receptor (PDGFRA, UniProt P16234), EC 2.7.10.1. Receptor that binds both PDGFA and PDGFB and has a tyrosine-protein kinase activity
Phosphatidylinositol 3-kinase regulatory subunit alpha (PIK3R1, UniProt P27986). Binds to activated (phosphorylated) protein-Tyr kinases, through its SH2 domain, and acts as an adapter, mediating the association of the p110 catalytic unit to the plasma membrane. Necessary for the insulin-stimulated increase in glucose uptake and glycogen synthesis in insulin-sensitive tissues
1-phosphatidylinositol 4,5-bisphosphate phosphodiesterase gamma-1 (PLCG1, UniProt P19174), EC 3.1.4.11. Mediates the production of the second messenger molecules diacylglycerol (DAG) and inositol 1,4,5-trisphosphate (IP3). Plays an important role in the regulation of intracellular signaling cascades. Becomes activated in response to ligand-mediated activation of receptor-type tyrosine kinases, such as PDGFRA, PDGFRB, FGFR1, FGFR2, FGFR3 and FGFR4. Plays a role in actin reorganization and cell migration.
Tyrosine-protein phosphatase non-receptor type 11 (PTPN11, UniProt Q06124), EC 3.1.3.48. Acts downstream of various receptor and cytoplasmic protein tyrosine kinases to participate in the signal transduction from the cell surface to the nucleus. Dephosphorylates ROCK2 at Tyr-722 resulting in stimulatation of its RhoA binding activity.